Organism: Homo sapiens

Regulation collected from pathway and interaction resources:
- TTN (Titin) acts on [this gene product] [HPRD, Lit-BM-17, PhosphoPoint; PMID 14583192]

Intercellular roles and location: intracellular

Target: ANKRD23
Identifier: Q86SG2
Protein name: Ankyrin repeat domain-containing protein 23